RPS2: innate immunity interactions
Curated in InnateDB. Organism: Homo sapiens.

- RNF2 (RING1B) physically associates with RPS2 (physical association). anti bait coimmunoprecipitation, epithelial cell, prostate gland, PMID 24457600